STING pathway signaling and regulation
STING pathway agonism as a cancer therapeutic. Blake A. Flood, et al. Immunol Rev. ;290(1):24-38. PMC6814203, Figure 1

A. Cytosolic DNA activates the enzyme cGAS, which produces the cyclic dinucleotide cGAMP that activates STING. Active STING recruits TBK1 and leads to IFN-β transcription downstream of the transcription factors IRF3 and NF-κB. The STING pathway interacts with various other cellular processes, including autophagy (orange), AIM2 inflammasome signaling (green), non-canonical NFκB signaling (blue) and autocrine signaling downstream of IFN-β (maroon). B. Several post-translational modifications regulate cGAS and STING. The modifying factors that promote pathway activation are shown in green boxes, while those that inhibit are shown in red boxes. C. Upon activation by cGAMP, STING traffics from the ER through the ERGIC to perinuclear vesicles prior to lysosomal fusion and degradation. The black arrows show this motion, and the red and green arrows show positive and negative regulation.

Possible Homo sapiens genes, matched automatically to the figure's text: TREX1, TTLL6, TTLL4, HMGB1, HMGB2, AIM2, TFAM, TRIM14, TRIM41, TRIM56, CGAS, TRIM38, SENP2, TBK1, ULK1, INSIG1, AMFR, MUL1, RNF26, TRIM32, RNF5, TRIM29, GSDMD, ENPP1, ZDHHC1, ATG9A, STIM1, SCAP, TRAF3, IRF3, IFIT3, IFI16
